EGFR regulates oligodendrogenesis and neurite outgrowth
Role of EGFR in the Nervous System. Roberta Romano, et al. Cells. 2020 Aug;9(8):1887. PMC7464966, Figure 6

EGFR regulates oligodendrogenesis and neurite outgrowth. (A) EGFR overexpression stimulates oligodendrocyte precursor cells to differentiate into myelinating oligodendrocytes, highlighting its important role in oligodendrogenesis. (B) Axon engagement, which represents the final step of oligodendrocytes maturation, is stimulate by EGFR inhibition. (C) Microglia in the corpus callosum produce chitinase-3-like-3 which activates EGFR expressed by NSCs in the near SVZ. This leads to MEK/ERK pathway activation that promotes oligodendrogenesis. (D) EGFR activates AKT and ERK signaling pathways which are important for neurite outgrowth.
